SNR52 (SGD:S000006443)
GO-CAM causal activity model. Organism: Saccharomyces cerevisiae S288C.

Annotated activities:
- SNR52 acts in rRNA methylation [PMID 15546625]
- SNR52 has rRNA 2'-O-ribose methylation guide activity [PMID 10024243]
Other statements:
- SNR52 (located in nucleolus) [PMID 10024243]
- SNR52 (part of box C/D methylation guide snoRNP complex) [PMID 10024243]